Left side:
- estrone 3-sulfate [estrone 3-sulfate(1−)] (inside): CHEBI:60050; formula C18H21O5S, charge -1; SMILES C[C@]12CC[C@@H]3c4ccc(OS(=O)(=O)[O-])cc4CC[C@H]3[C@@H]1CCC2=O
- 2-oxoglutarate [2-oxoglutarate(2−)] (outside): CHEBI:16810; formula C5H4O5, charge -2; SMILES O=C([O-])CCC(=O)C(=O)[O-]
Right side:
- estrone 3-sulfate [estrone 3-sulfate(1−)] (outside): CHEBI:60050; formula C18H21O5S, charge -1; SMILES C[C@]12CC[C@@H]3c4ccc(OS(=O)(=O)[O-])cc4CC[C@H]3[C@@H]1CCC2=O
- 2-oxoglutarate [2-oxoglutarate(2−)] (inside): CHEBI:16810; formula C5H4O5, charge -2; SMILES O=C([O-])CCC(=O)C(=O)[O-]
Reaction SMILES (left to right): [H][C@@]12CCC3=C(C=CC(OS(=O)(=O)[O-])=C3)[C@@]1([H])CC[C@]1(C)C(=O)CC[C@@]21[H].O=C([O-])CCC(=O)C(=O)[O-]>>[H][C@@]12CCC3=C(C=CC(OS(=O)(=O)[O-])=C3)[C@@]1([H])CC[C@]1(C)C(=O)CC[C@@]21[H].O=C([O-])CCC(=O)C(=O)[O-]
Status: approved, transport across a membrane, chemically balanced.

Enzymes curated in Swiss-Prot (7 proteins, 7 organisms):
- Homo sapiens (Human): SLC22A8, Organic anion transporter 3 (Q8TCC7; experimental; PMID:14586168)
- Macaca fascicularis (Crab-eating macaque) (Cynomolgus monkey): SLC22A8, Organic anion transporter 3 (Q4W8A2; curator inference; PMID:15846473)
- Mus musculus (Mouse): Slc22a8, Organic anion transporter 3 (O88909; curator inference; PMID:17220594)
- Oryctolagus cuniculus (Rabbit): SLC22A8, Organic anion transporter 3 (Q8HY24; by similarity)
- Pongo abelii (Sumatran orangutan) (Pongo pygmaeus abelii): SLC22A8, Organic anion transporter 3 (Q5R9C4; by similarity)
- Rattus norvegicus (Rat): Slc22a8, Organic anion transporter 3 (Q9R1U7; by similarity)
- Sus scrofa (Pig): SLC22A8, Organic anion transporter 3 (Q70BM6; by similarity)

Literature: PMID:14586168

These participants make up RHEA:72399: estrone 3-sulfate(in) + 2-oxoglutarate(out) = estrone 3-sulfate(out) + 2-oxoglutarate(in)
Cross-references: Reactome R-HSA-561059.2
